Function of NirA in relation to other P
NirA is a Cyanide‐Tolerant Nitrite Reductase Which Protects Pseudomonas aeruginosa From Self‐Poisoning. Samuel Fenn, et al. Environ Microbiol Rep. 2025 Dec;17(6). PMC12688703, F6

Proposed model for function of NirA in relation to other P. aeruginosa nitrite reductases NirB and NirS. (A1) Activity of PMN's and macrophages utilises locally dissolved oxygen and produces nitric oxide. Nitric oxide is oxidised to nitrite/nitrate whilst simultaneous O2 depletion triggers P. aeruginosa to produce HCN. (A2) Cyanide binds to MpaR activating transcription of NirA. (A3) Cyanide inhibits the heme containing enzymes of the denitrification pathway (NirS, NorAB and NosZ) and NirBD. Transcription of nirBD is only induced under N source limitation, in vivo amino acids are readily available inhibiting activation of nirBD. (A4) NirA reduces accumulating nitrite to ammonium. This ensures P. aeruginosa is not attempting to overcome multiple respiratory inhibitors simultaneously (CN and NO2). (B5) Model in absence of NirA through genetic manipulation or inhibition. (B6) In presence of cyanide and absence of NirA, no reductase is available to reduce nitrite to ammonium leading to accumulation. (B7) Impact of both nitrite and cyanide on cbb 3‐type cytochrome c oxidases used by P. aeruginosa for aerobic respiration under reduced oxygen tensions. Cyanide and nitrite inhibit the Cco1 and Cco2 respiratory chains. Cyanide inhibits the nitrite‐resistant CcoN3 orphan cytochrome c oxidase catalytic sub‐unit. Conversely nitrite inhibits the cyanide‐resistant CcoN4 orphan cytochrome c catalytic sub‐unit. This may account for a role in NirA protecting CcoN4 from nitrite inhibition
